Caption: Summary of signaling pathways regulating Piezo channels. Activation of TRPV1 channels by capsaicin leads to a massive Ca2+ influx, which activated PLCδ isoforms. The concomitant robust decrease in PI(4,5)P2 and PI(4)P levels inhibits Piezo channel activity. Activation of Gq-coupled GPCR-s lead to activation of PLCβ isoforms, with only a modest decrease in PI(4,5)P2 levels, which is not enough to inhibit channel activity, and the downstream activation of PKC will stimulate Piezo2 activity. Activation Gs-coupled receptors potentiate Piezo2 channel activity, via the EPAC pathway. Activation of PKA may also contribute to potentiation of channel activity.
Paper: Regulation of Piezo channels by cellular signaling pathways. Istvan Borbiro, et al. Curr Top Membr. 2017;79:245-261. PMC6464384, F1
Pathway figure: Summary of signaling pathways regulating Piezo channels
